Relations of Homo sapiens SCARNA11 in Comparative Toxicogenomics Database, through Pathway Commons

SCARNA11 is affected by benzo[a]pyrene [PMID 27901495].